Type: protein
Organism: Homo sapiens

Targets:
- [this protein] up-regulates the activity of EIF2S1 as a guanine nucleotide exchange factor. PMID 15054402
- [this protein] up-regulates the activity of EIF2S2 as a guanine nucleotide exchange factor. PMID 15054402
- [this protein] up-regulates the activity of EIF2S3 as a guanine nucleotide exchange factor. PMID 15054402
- [this protein] up-regulates the activity of Ternary_GTP_eIF2_tRNA_complex (complex) as a guanine nucleotide exchange factor. PMID 15054402

Regulator: EIF2B3
Identifier: Q9NR50
Protein name: Translation initiation factor eIF2B subunit gamma